Type: protein
Organism: Homo sapiens

Targets:
1. [this protein] up-regulates Skeletal_muscle_differentiation (phenotype) (indirect). PMID 23129614
2. [this protein] down-regulates MSTN (indirect). PMID 23129614
3. [this protein] up-regulates the activity of ACVR1B by binding. PMID 19874624
4. [this protein] up-regulates the activity of NODAL by binding. PMID 19874624
5. [this protein] down-regulates ACVR2A by binding. PMID 12682303
6. [this protein] down-regulates the activity of TGFB1 by binding. PMID 17030617

Regulator: TDGF1
Identifier: P13385
Protein name: Protein Cripto